Regulon: PsrA regulon
Species: Xanthomonas campestris pv. campestris str. ATCC 33913
Database: RegPrecise 3
Biological process: Fatty acid degradation
Effector: Oleate
Regulator family: TetR
Regulator locus tag: XCC1980
Regulog: PsrA - Xanthomonadales
Regulator type: Transcription factor
Regulation mode: repressor
Size: 7 genes in 2 operons
Method: comparative genomics reconstruction; positions are relative to the first gene's start codon

Regulated operons:
Operon aroQ-bccP-XCC0516-accC
  Site: AATCAAACGATTGTTTAAAA at -96 (score 5.5)
  aroQ (XCC0518): 3-dehydroquinate dehydratase II (EC 4.2.1.10)
  bccP (XCC0517): Biotin carboxyl carrier protein of acetyl-CoA carboxylase
  XCC0516: 23S RNA associated protein
  accC (XCC0515): Biotin carboxylase of acetyl-CoA carboxylase (EC 6.3.4.14)
Operon psrA-fadB-fadA
  Site: ACTCAAACAATCGTTTGATT at -37 (score 5.6)
  psrA (XCC1980): Predicted transcriptional regulator for fatty acid degradation PsrA, TetR family
  fadB (XCC1979): Enoyl-CoA hydratase (EC 4.2.1.17)
  fadA (XCC1978): 3-ketoacyl-CoA thiolase (EC 2.3.1.16)
